Sivakumar2011_WntSignalingPathway (BioModels BIOMD0000000397) (part 2 of 2)

Organism: Mammalia
Publication: PMID 21978399
Annotated as: GO:0060070

Sivakumar2011_WntSignalingPathway
The secreted protein Wnt activates the heptahelical receptor Frizzled on nieghboring cells. Activation of Frizzled causes the recruitment of additional membrane proteins which in turn result in 1) the activation of the protein Dishevelled via phosphorylation and 2) the activation of a heterotrimeric G protein of unknown type. Activation of Dishevelled results in the down-regulation of the Beta-Catenin destruction complex which causes ubiquitination of Beta-Catenin and its ultimate degradation via the proteasome. Inhibition of the Beta-Catenin destruction complex yields a higher cytosolic concentration of Beta-Catenin, which enters the nucleus, binds various transcriptional regulatory molecules including the TCF/LEF class of proteins, and results in the transcription of TCF/LEF target genes. Activation of the heterotrimeric G-protein pathway in turn activates Phospholipase C which in turn catalyzes the catalysis of PI(4,5)P2 into DAG and IP3.
Reference:
The Wnt signalling pathway.
You Wnt some, you lose some: oncogenes in the Wnt signaling pathway.
Wnt signaling pathway.
This model is described in the article:
A systems biology approach to model neural stem cell regulation by notch, shh, wnt, and EGF signaling pathways.
Sivakumar KC, Dhanesh SB, Shobana S, James J, Mundayoor S.
OMICS 2011 Oct; 15(10): 729-737
Abstract:
The Notch, Sonic Hedgehog (Shh), Wnt, and EGF pathways have long been known to influence cell fate specification in the developing nervous system. Here we attempted to evaluate the contemporary knowledge about neural stem cell differentiation promoted by various drug-based regulations through a systems biology approach. Our model showed the phenomenon of DAPT-mediated antagonism of Enhancer of split [E(spl)] genes and enhancement of Shh target genes by a SAG agonist that were effectively demonstrated computationally and were consistent with experimental studies. However, in the case of model simulation of Wnt and EGF pathways, the model network did not supply any concurrent results with experimental data despite the fact that drugs were added at the appropriate positions. This paves insight into the potential of crosstalks between pathways considered in our study. Therefore, we manually developed a map of signaling crosstalk, which included the species connected by representatives from Notch, Shh, Wnt, and EGF pathways and highlighted the regulation of a single target gene, Hes-1, based on drug-induced simulations. These simulations provided results that matched with experimental studies. Therefore, these signaling crosstalk models complement as a tool toward the discovery of novel regulatory processes involved in neural stem cell maintenance, proliferation, and differentiation during mammalian central nervous system development. To our knowledge, this is the first report of a simple crosstalk map that highlights the differential regulation of neural stem cell differentiation and underscores the flow of positive and negative regulatory signals modulated by drugs.

- Complex_br_(Dishevelled/Beta-Arrestin/_br_Frodo/Casein Kinase 2): symbol s288; complex; in Plasma Membrane; initial 0. Long Name: Long Name: Long name not specified Synonym: Synonym not specified Accession: U05641 Heterodimer Member Info: Dishevelled#PROTEIN#Dishevelled#P01447#Dvl#;Beta-Arrestin#PROTEIN#Beta-Arrestin#P01456#BetaArr1|BetaArr2#;Casein Kinase 2#PROTEIN#Casein Kinase 2#P01459#Casein Kinase II|Protein Kinase CK2#;Frodo#PROTEIN#Frodo#P01470#frd#
- Complex_br_(Dishevelled/Casein Kinase 2/_br_Beta-Arrestin/Frodo/_br_FRAT): symbol s292; complex; in Plasma Membrane; initial 0. Long Name: Long Name: Long name not specified Synonym: Synonym not specified Accession: U05620 Heterodimer Member Info: Dishevelled#PROTEIN#Dishevelled#P01447#Dvl#;Beta-Arrestin#PROTEIN#Beta-Arrestin#P01456#BetaArr1|BetaArr2#;Casein Kinase 2#PROTEIN#Casein Kinase 2#P01459#Casein Kinase II|Protein Kinase CK2#;FRAT#PROTEIN#Frequently rearranged in advanced T-cell lymphomas#P01467#Frequently rearranged in advanced T-cell lymphomas#;Frodo#PROTEIN#Frodo#P01470#frd#
- _beta_TrCP: symbol s61; protein; in Plasma Membrane; initial 2; UniProt Q91854 fbxw1. Long Name: betaTransducin repeat-containing protein Synonym: BTrCP,Beta Transducin Repeat-Containing Protein,Slimb Accession: P01454
- Complex_br_(Adenomatous Polyposis Coli/Axin/_br_PP2A/Diversin/_br_Casein Kinase 1/_Beta_-Catenin/_br__beta_TrCP/Glycogen Synthase Kinase-3_Beta_) [Plasma Membrane]: symbol s259; complex; initial 0. Long Name: Long Name: Long name not specified Synonym: Synonym not specified Accession: U05608 Heterodimer Member Info: Axin#PROTEIN#Axin#P01429#Axis Inhibitor Protein|Conductin#;Beta-Catenin#PROTEIN#Beta-Catenin#P01432#Armadillo#;PP2A#PROTEIN#Protein phosphatase 2A#P01438#PP2A|PP2A B56 subunit|Protein Phosphatase 2A#;Glycogen Synthase Kinase-3Beta#PROTEIN#Glycogen Synthase Kinase-3Beta#P01441#GSK3B|GSK3Beta|Sgg|Shaggy|Zeste White 3|Zw3#;betaTrCP#PROTEIN#betaTransducin repeat-containing protein#P01454#BTrCP|Beta Transducin Repeat-Containing Protein|Slimb#;Casein Kinase 1#PROTEIN#Casein Kinase
- Complex_br_(Adenomatous Polyposis Coli/Axin/_br_PP2A/Diversin/_br_Casein Kinase 1/_Beta_-Catenin/_br__beta_TrCP/Glycogen Synthase Kinase-3_Beta_) [Plasma Membrane]: symbol s266; complex; initial 0. Long Name: Long Name: Long name not specified Synonym: Synonym not specified Accession: U05607 Heterodimer Member Info: Axin#PROTEIN#Axin#P01429#Axis Inhibitor Protein|Conductin#;Beta-Catenin#PROTEIN#Beta-Catenin#P01432#Armadillo#;PP2A#PROTEIN#Protein phosphatase 2A#P01438#PP2A|PP2A B56 subunit|Protein Phosphatase 2A#;Glycogen Synthase Kinase-3Beta#PROTEIN#Glycogen Synthase Kinase-3Beta#P01441#GSK3B|GSK3Beta|Sgg|Shaggy|Zeste White 3|Zw3#;betaTrCP#PROTEIN#betaTransducin repeat-containing protein#P01454#BTrCP|Beta Transducin Repeat-Containing Protein|Slimb#;Casein Kinase 1#PROTEIN#Casein Kinase
- Complex_br_(_beta_TrCP/_Beta_-Catenin): symbol s267; complex; in Plasma Membrane; initial 0. Long Name: Long Name: Long name not specified Synonym: Synonym not specified Accession: U05627 Heterodimer Member Info: Beta-Catenin#PROTEIN#Beta-Catenin#P01432#Armadillo#;betaTrCP#PROTEIN#betaTransducin repeat-containing protein#P01454#BTrCP|Beta Transducin Repeat-Containing Protein|Slimb#
- 6 bromoindirubin 3'oxime: symbol s304; drug; in Plasma Membrane; initial 0.5; CHEBI:25750
- Complex_br_(Bcl9/Pygo/../Smad4): symbol s305; complex; in Nucleus; initial 0

Reactions
1. r68 (transcriptional activation): Complex_br_(Bcl9/Pygo/../Smad4) => Wnt Target Genes
   rate = kass_r68 * s305
2. r1 (heterodimer association): Wnt [default] + Frizzled <=> Complex_br_(Wnt/Frizzled) (active)
   rate = kass_r1 * s5 * s1 - kdiss_r1 * s16
   mass action rate law for second order forward, first order reverse, reversible reactions, two reactants, continuous scheme
3. r5 (heterodimer association): LRP5/6 + Complex_br_(Wnt/Frizzled) (active) <=> Complex_br_(Frizzled/Wnt/_br_LRP5/6) (active)
   rate = kass_r5 * s28 * s16 - kdiss_r5 * s27
   mass action rate law for second order forward, first order reverse, reversible reactions, two reactants, continuous scheme
4. r47 (heterodimer association): Complex_br_(Axin/PP2A/_br_Adenomatous Polyposis Coli) + _Beta_-Catenin [Plasma Membrane] (active) <=> Complex_br_(Adenomatous Polyposis Coli/Axin/_br__Beta_-Catenin/PP2A)
   rate = kass_r47 * s121 * s36 - kdiss_r47 * s123
   mass action rate law for second order forward, first order reverse, reversible reactions, two reactants, continuous scheme
5. r48 (heterodimer association): Complex_br_(Adenomatous Polyposis Coli/Axin/_br__Beta_-Catenin/PP2A) + Diversin <=> Complex_br_(Adenomatous Polyposis Coli/Axin/_br_Diversin/_Beta_-Catenin/_br_PP2A)
   rate = kass_r48 * s123 * s46 - kdiss_r48 * s129
   mass action rate law for second order forward, first order reverse, reversible reactions, two reactants, continuous scheme
6. r54 (heterodimer association): Complex_br_(Adenomatous Polyposis Coli/Axin/_br__Beta_-Catenin/PP2A) + Complex_br_(Ebi/Siah-1) <=> Complex_br_(Adenomatous Polyposis Coli/Axin/_br_PP2A/_Beta_-Catenin/_br_Siah-1/Ebi)
   rate = kass_r54 * s123 * s75 - kdiss_r54 * s159
   mass action rate law for second order forward, first order reverse, reversible reactions, two reactants, continuous scheme
7. r58 (transport): _Beta_-Catenin [Plasma Membrane] (active) <=> _Beta_-Catenin [Nucleus] (active)
   rate = kass_r58 * s36 - kdiss_r58 * s232
   mass action rate law for first order forward, first order reverse, reversible reactions, continuous scheme
8. r63 (heterodimer association): Complex_br_(TCF/Smad4) + _Beta_-Catenin [Nucleus] (active) <=> Complex_br_(TCF/Smad4/_br__Beta_-Catenin) (active)
   rate = kass_r63 * s174 * s232 - kdiss_r63 * s176
   mass action rate law for second order forward, first order reverse, reversible reactions, two reactants, continuous scheme
9. r66 (heterodimer association): Complex_br_(Bcl9/_Beta_-Catenin/_br_TCF/Smad4/_br_Pygo) (active) + SWI/SNF <=> Complex_br_(_Beta_-Catenin/TCF/_br_Smad4/Bcl9/_br_Pygo/SWI/_br_SNF) (active)
   rate = kass_r66 * s183 * s173 - kdiss_r66 * s188
   mass action rate law for second order forward, first order reverse, reversible reactions, two reactants, continuous scheme
10. r88 (heterodimer association): Complex_br_(Adenomatous Polyposis Coli/_Beta_-Catenin/_br_Glycogen Synthase Kinase-3_Beta_/Axin/_br_PP2A/Diversin/_br_Casein Kinase 1) + _beta_TrCP <=> Complex_br_(Adenomatous Polyposis Coli/Axin/_br_PP2A/Diversin/_br_Casein Kinase 1/_Beta_-Catenin/_br__beta_TrCP/Glycogen Synthase Kinase-3_Beta_) [Plasma Membrane] (s259)
   rate = kass_r88 * s252 * s61 - kdiss_r88 * s259
   mass action rate law for second order forward, first order reverse, reversible reactions, two reactants, continuous scheme
11. r90: Complex_br_(Adenomatous Polyposis Coli/Axin/_br_PP2A/Diversin/_br_Casein Kinase 1/_Beta_-Catenin/_br__beta_TrCP/Glycogen Synthase Kinase-3_Beta_) [Plasma Membrane] (s259) + Ubiquitin <=> Complex_br_(Adenomatous Polyposis Coli/Axin/_br_PP2A/Diversin/_br_Casein Kinase 1/_Beta_-Catenin/_br__beta_TrCP/Glycogen Synthase Kinase-3_Beta_) [Plasma Membrane] (s266)
   rate = kass_r90 * s259 * s268 - kdiss_r90 * s266
   mass action rate law for second order forward, first order reverse, reversible reactions, two reactants, continuous scheme
12. r91 (dissociation): Complex_br_(Adenomatous Polyposis Coli/Axin/_br_PP2A/Diversin/_br_Casein Kinase 1/_Beta_-Catenin/_br__beta_TrCP/Glycogen Synthase Kinase-3_Beta_) [Plasma Membrane] (s266) <=> Complex_br_(Adenomatous Polyposis Coli/Axin/_br_Diversin/Casein Kinase 1/_br_Glycogen Synthase Kinase-3_Beta_/PP2A) + Complex_br_(_beta_TrCP/_Beta_-Catenin)
   rate = kass_r91 * s266 - kdiss_r91 * s155 * s267
   mass action rate law for first order forward, second order reverse, reversible reactions, two products, continuous scheme
13. r92 (dissociation): Complex_br_(_beta_TrCP/_Beta_-Catenin) <=> _beta_TrCP + _Beta_-Catenin (phosphorylated, phosphorylated, phosphorylated, phosphorylated, ubiquitinated) [Plasma Membrane]
   rate = kass_r92 * s267 - kdiss_r92 * s61 * s260
   mass action rate law for first order forward, second order reverse, reversible reactions, two products, continuous scheme
14. r96: Complex_br_(Adenomatous Polyposis Coli/Axin/_br_PP2A/_Beta_-Catenin/_br_Siah-1/Ebi) + Ubiquitin <=> Complex_br_(Adenomatous Polyposis Coli/_Beta_-Catenin/_br_Siah-1/Ebi/_br_Axin/PP2A)
   rate = kass_r96 * s159 * s268 - kdiss_r96 * s275
   mass action rate law for second order forward, first order reverse, reversible reactions, two reactants, continuous scheme
15. r98 (dissociation): Complex_br_(Adenomatous Polyposis Coli/_Beta_-Catenin/_br_Siah-1/Ebi/_br_Axin/PP2A) <=> Complex_br_(Siah-1/Ebi) + Complex_br_(Adenomatous Polyposis Coli/_Beta_-Catenin/_br_Axin/PP2A)
   rate = kass_r98 * s275 - kdiss_r98 * s101 * s278
   mass action rate law for first order forward, second order reverse, reversible reactions, two products, continuous scheme
16. r99 (dissociation): Complex_br_(Adenomatous Polyposis Coli/_Beta_-Catenin/_br_Axin/PP2A) <=> Complex_br_(Adenomatous Polyposis Coli/Axin/_br_PP2A) + _Beta_-Catenin (ubiquitinated) [Plasma Membrane]
   rate = kass_r99 * s278 - kdiss_r99 * s164 * s270
   mass action rate law for first order forward, second order reverse, reversible reactions, two products, continuous scheme
17. r102 (heterodimer association): Complex_br_(Dishevelled/Beta-Arrestin/_br_Frodo) [Plasma Membrane] (s286) (active) + Casein Kinase 2 <=> Complex_br_(Dishevelled/Beta-Arrestin/_br_Frodo/Casein Kinase 2) (active)
   rate = kass_r102 * s286 * s31 - kdiss_r102 * s288
   mass action rate law for second order forward, first order reverse, reversible reactions, two reactants, continuous scheme
18. r103 (heterodimer association): Complex_br_(Dishevelled/Beta-Arrestin/_br_Frodo/Casein Kinase 2) (active) + FRAT <=> Complex_br_(Dishevelled/Casein Kinase 2/_br_Beta-Arrestin/Frodo/_br_FRAT) (active)
   rate = kass_r103 * s288 * s102 - kdiss_r103 * s292
   mass action rate law for second order forward, first order reverse, reversible reactions, two reactants, continuous scheme
19. r105 (inhibition): Complex_br_(Dishevelled/Casein Kinase 2/_br_Beta-Arrestin/Frodo/_br_FRAT) (active) <=> Glycogen Synthase Kinase-3_Beta_
   rate = kass_r105 * s292 - kdiss_r105 * s37
   mass action rate law for first order forward, first order reverse, reversible reactions, continuous scheme
20. r106 (inhibition): Complex_br_(Dishevelled/Beta-Arrestin/_br_Frodo) [Plasma Membrane] (s286) (active) <=> Casein Kinase 1
   rate = kass_r106 * s286 - kdiss_r106 * s30
   mass action rate law for first order forward, first order reverse, reversible reactions, continuous scheme
21. r107 (transport): Wnt [Cell Membrane] <=> Wnt [default]
   rate = kass_r107 * s239 - kdiss_r107 * s5
   mass action rate law for first order forward, first order reverse, reversible reactions, continuous scheme
22. r104: Complex_br_(Dishevelled/Beta-Arrestin/_br_Frodo) [Plasma Membrane] (s107) + ATP <=> Complex_br_(Dishevelled/Beta-Arrestin/_br_Frodo) [Plasma Membrane] (s286) (active) + ADP
   modifier: Complex_br_(Frizzled/Wnt/_br_LRP5/6)
   catalyst: Casein Kinase 1
   rate = s30 * (kass_r104_s30 * s107 * s32 - kdiss_r104_s30 * s286 * s33)
   reversible rapid-equilibrium random order ternary-complex mechanism with two products
23. r85: Complex_br_(Adenomatous Polyposis Coli/Axin/_br_Diversin/_Beta_-Catenin/_br_PP2A) + ATP <=> Complex_br_(Adenomatous Polyposis Coli/_Beta_-Catenin/_br_Axin/PP2A/_br_Diversin/Casein Kinase 1) + ADP
   catalyst: Casein Kinase 1
   rate = s30 * (kass_r85_s30 * s129 * s32 - kdiss_r85_s30 * s245 * s33)
   reversible rapid-equilibrium random order ternary-complex mechanism with two products
24. r65 (heterodimer association): Complex_br_(TCF/_Beta_-Catenin/_br_Smad4/Bcl9) (active) + Pygo <=> Complex_br_(Bcl9/_Beta_-Catenin/_br_TCF/Smad4/_br_Pygo) (active)
   rate = kass_r65 * s179 * s171 - kdiss_r65 * s183
   mass action rate law for second order forward, first order reverse, reversible reactions, two reactants, continuous scheme
25. r64 (heterodimer association): Complex_br_(TCF/Smad4/_br__Beta_-Catenin) (active) + Bcl9 <=> Complex_br_(TCF/_Beta_-Catenin/_br_Smad4/Bcl9) (active)
   rate = kass_r64 * s176 * s170 - kdiss_r64 * s179
   mass action rate law for second order forward, first order reverse, reversible reactions, two reactants, continuous scheme
26. re65: _Beta_-Catenin (phosphorylated, phosphorylated, phosphorylated, phosphorylated, ubiquitinated) [Plasma Membrane] => _Beta_-Catenin [Nucleus] (active)
   rate = kass_re65 * s260
   mass action rate law for first order irreversible reactions, continuous scheme
27. re64: _Beta_-Catenin (ubiquitinated) [Plasma Membrane] => _Beta_-Catenin [Nucleus] (active)
   rate = kass_re64 * s270
   mass action rate law for first order irreversible reactions, continuous scheme
28. r67 (heterodimer association): Complex_br_(_Beta_-Catenin/TCF/_br_Smad4/Bcl9/_br_Pygo/SWI/_br_SNF) (active) + CBP <=> Complex_br_(Bcl9/Pygo/../Smad4)
   rate = kass_r67 * s188 * s172 - kdiss_r67 * s305
   mass action rate law for second order forward, first order reverse, reversible reactions, two reactants, continuous scheme
29. r86: Complex_br_(Adenomatous Polyposis Coli/_Beta_-Catenin/_br_Axin/PP2A/_br_Diversin/Casein Kinase 1) + ATP + ATP + ATP <=> Complex_br_(Adenomatous Polyposis Coli/_Beta_-Catenin/_br_Glycogen Synthase Kinase-3_Beta_/Axin/_br_PP2A/Diversin/_br_Casein Kinase 1) + ADP + ADP + ADP
   catalyst: Glycogen Synthase Kinase-3_Beta_
   inhibitor: 6 bromoindirubin 3'oxime
   rate = kI_r86_s304 / (kI_r86_s304 + s304) * s37 * (kass_r86_s37 * s245 * s32 * s32 * s32 - kdiss_r86_s37 * s252 * s33 * s33 * s33)
   reversible thermodynamically independent convenience kinetics

Parameters
kass_r1 = 0.784; kdiss_r1 = 0.82; kass_r5 = 1.15; kdiss_r5 = 0.92; kass_r47 = 1.31; kdiss_r47 = 0.81; kass_r48 = 0.85; kdiss_r48 = 1.36; kass_r54 = 0.8; kdiss_r54 = 1.7; kass_r58 = 1.74; kdiss_r58 = 0.25
kass_r63 = 1.77; kdiss_r63 = 0.61; kass_r64 = 1.29; kdiss_r64 = 0.72; kass_r65 = 1.8; kdiss_r65 = 0.004; kass_r66 = 1.99; kdiss_r66 = 0.036; kass_r68 = 2; kass_r88 = 0.2; kdiss_r88 = 1.09; kass_r90 = 0.27
kdiss_r90 = 1.028; kass_r91 = 0.36; kdiss_r91 = 1.16; kass_r92 = 0.58; kdiss_r92 = 0.92; kass_r96 = 1.45; kdiss_r96 = 0.183; kass_r98 = 1.97; kdiss_r98 = 1.09; kass_r99 = 0.51; kdiss_r99 = 0.854; kass_r102 = 0.163
kdiss_r102 = 1.65; kass_r103 = 0.45; kdiss_r103 = 1.277; kass_r105 = 0.48; kdiss_r105 = 1.62; kass_r106 = 0.05; kdiss_r106 = 1.13; kass_r107 = 0.91; kdiss_r107 = 1.056; kass_r104_s30 = 0.39; kdiss_r104_s30 = 1.278; kass_r85_s30 = 0.7
kdiss_r85_s30 = 0.649; kass_re65 = 1.68; kass_re64 = 0.83; kass_r86_s37 = 0.87; kdiss_r86_s37 = 1.32; kass_r67 = 0.86; kdiss_r67 = 0.7; kI_r86_s304 = 1.43